Organism: Pseudomonas aeruginosa PAO1
Source: PAMDB

## Proteins
Aspartate 1-decarboxylase (panD, PA4731)

## Metabolites
Hydrogen ion; Carbon dioxide; beta-Alanine; L-aspartate

Pathway: β-alanine biosynthesis III (PWY-5155)